4-aminobutanoyl-[BtrI ACP] (cpd42528) in ModelSEED biochemistry

Formed in:
- H+ + gamma-L-glutamyl-[BtrI ACP] <=> CO2 + 4-aminobutanoyl-[BtrI ACP] (rxn53605)
Consumed in:
- ATP + L-Glutamate + 4-aminobutanoyl-[BtrI ACP] <=> ADP + Phosphate + H+ + 4-(gamma-L-glutamylamino)butanoy-[BtrI ACP] (rxn53604)